One subsystem of OptFlux repository model iMH805_775, a genome-scale metabolic model of Saccharomyces cerevisiae: 122 reactions.

- 2-Dehydro-3-deoxy-D-arabino-heptonate 7-phosphate [cytoplasm] ⇌ 2-Dehydro-3-deoxy-D-arabino-heptonate 7-phosphate [mitochondrion]. 2-Dehydro-3-deoxy-D-arabino-heptonate7-phohsphate mitochondrial transport via diffusion, no gene assigned.
- 2-Dehydropantoate [cytoplasm] ⇌ 2-Dehydropantoate [mitochondrion]. 2-Dehydropantoate mitochondrial transport, no gene assigned.
- 2-methylbutyraldehyde [cytoplasm] ⇌ 2-methylbutyraldehyde [mitochondrion]. 2-Methylbutanal transport (mitochondrial), no gene assigned.
- 2-methyl-1-butanol [cytoplasm] ⇌ 2-methyl-1-butanol [mitochondrion]. 2-methyl-1-butanol transport (mitochondrial), no gene assigned.
- 2-methylpropanal [cytoplasm] ⇌ 2-methylpropanal [mitochondrion]. 2-methylpropanal transport (mitochondrial), no gene assigned.
- 2-Oxobutanoate [cytoplasm] ⇌ 2-Oxobutanoate [mitochondrion]. 2obut transporter (mitochondrial), no gene assigned.
- 2-phenylethanol [mitochondrion] ⇌ 2-phenylethanol [cytoplasm]. 2-phenylethanol transport, mitochondrial, no gene assigned.
- 3-(4-Hydroxyphenyl)pyruvate [cytoplasm] + H+ [cytoplasm] ⇌ 3-(4-Hydroxyphenyl)pyruvate [mitochondrion] + H+ [mitochondrion]. 3-(4-hydroxyphenyl)pyruvate mitochondrial transport via proton symport, no gene assigned.
- 3-Carboxy-3-hydroxy-4-methylpentanoate [cytoplasm] ⇌ 3-Carboxy-3-hydroxy-4-methylpentanoate [mitochondrion]. 2-Isopropylmalate transport, diffusion, mitochondrial, no gene assigned.
- 3-Carboxy-4-methyl-2-oxopentanoate [cytoplasm] ⇌ 3-Carboxy-4-methyl-2-oxopentanoate [mitochondrion]. 3-Carboxy-4-methyl-2-oxopentanoate transport, diffusion, mitochondrial, no gene assigned.
- 3-Hexaprenyl-4,5-dihydroxybenzoate [cytoplasm] ⇌ 3-Hexaprenyl-4,5-dihydroxybenzoate [mitochondrion]. 3-Hexaprenyl-4,5-dihydroxybenzoate transport, mitochondrial, no gene assigned. PMID 11583838.
- 3-Methylbutanal [cytoplasm] ⇌ 3-Methylbutanal [mitochondrion]. 3-methylbutanal transport (mitochondrial), no gene assigned.
- 3-Methyl-2-oxobutanoate [cytoplasm] ⇌ 3-Methyl-2-oxobutanoate [mitochondrion]. 3-methyl-2-oxobutanoate transport, diffusion, mitochondrial, no gene assigned.
- (S)-3-Methyl-2-oxopentanoate [cytoplasm] ⇌ (S)-3-Methyl-2-oxopentanoate [mitochondrion]. 3-Methyl-2-oxopentanoate transport, diffusion, mitochondrial, no gene assigned.
- 3-Hexaprenyl-4-hydroxybenzoate [cytoplasm] ⇌ 3-Hexaprenyl-4-hydroxybenzoate [mitochondrion]. 3-Octaprenyl-4-hydroxybenzoate mitochondrial transport, no gene assigned.
- 4-Aminobutanal [cytoplasm] ⇌ 4-Aminobutanal [mitochondrion]. 4-aminobutanal mitochondrial transport via diffusion, no gene assigned.
- 4-Aminobutanoate [cytoplasm] ⇌ 4-Aminobutanoate [mitochondrion]. 4-aminobutanoate mitochondrial transport via diffusion, no gene assigned.
- 4-Aminobenzoate [cytoplasm] ⇌ 4-Aminobenzoate [mitochondrion]. 4-Aminobenzoate mitochondrial transport via diffusion, no gene assigned.
- 4-Hydroxy-2-oxoglutarate [cytoplasm] ⇌ 4-Hydroxy-2-oxoglutarate [mitochondrion]. 4-hydroxy-2-oxoglutarate mitochondrial transport via diffusion, no gene assigned.
- 4-Hydroxybenzoate [cytoplasm] ⇌ 4-Hydroxybenzoate [mitochondrion]. 4-Hydroxybenzoate mitochondrial transport, no gene assigned.
- trans-4-Hydroxy-L-proline [cytoplasm] ⇌ trans-4-Hydroxy-L-proline [mitochondrion]. trans-4-hydroxy-L-proline mitochondrial transport via diffusion, no gene assigned.
- 5-Amino-4-oxopentanoate [cytoplasm] ⇌ 5-Amino-4-oxopentanoate [mitochondrion]. 5-Aminolevulinate mitochondrial transport, no gene assigned.
- Acetaldehyde [mitochondrion] ⇌ Acetaldehyde [cytoplasm]. acetaldehyde mitochondrial diffusion, no gene assigned.
- O-Acetylcarnitine [cytoplasm] ⇌ O-Acetylcarnitine [mitochondrion]. O-acetylcarnintine transport into mitochondria via diffusion, no gene assigned.
- O-Acetylcarnitine [cytoplasm] + L-Carnitine [mitochondrion] ⇌ L-Carnitine [cytoplasm] + O-Acetylcarnitine [mitochondrion]. carnithine-acetylcarnithine carrier, mitochondrial, no gene assigned.
- L-Carnitine [mitochondrion] ⇌ L-Carnitine [cytoplasm]. L-carnitine transport out of mitochondria via diffusion, no gene assigned.
- Acetate [cytoplasm] ⇌ Acetate [mitochondrion]. acetate transport, mitochondrial, no gene assigned.
- Adenine [cytoplasm] ⇌ Adenine [mitochondrion]. adenine transport, mitochondria, no gene assigned.
- S-Adenosyl-L-homocysteine [cytoplasm] ⇌ S-Adenosyl-L-homocysteine [mitochondrion]. S-adenosyl-L-homocysteine transport, mitochondrial, no gene assigned.
- L-Alanine [mitochondrion] ⇌ L-Alanine [cytoplasm]. Alanine transport from mitochondia to cytoplasm, no gene assigned.
- S-Adenosyl-L-methionine [cytoplasm] ⇌ S-Adenosyl-L-methionine [mitochondrion]. S-Adenosyl-L-methionine transport, mitochondrial, no gene assigned. PMID 14609944.
- L-Arginine [cytoplasm] + H+ [cytoplasm] ⇌ L-Arginine [mitochondrion] + H+ [mitochondrion]. arginine mitochondrial transport via proton symport, no gene assigned.
- L-Asparagine [cytoplasm] + H+ [cytoplasm] ⇌ L-Asparagine [mitochondrion] + H+ [mitochondrion]. asparagine mitochondrial transport via proton transport, no gene assigned.
- ADP [cytoplasm] + H+ [cytoplasm] + ATP [mitochondrion] ⇌ ATP [cytoplasm] + ADP [mitochondrion] + H+ [mitochondrion]. ADP/ATP transporter, mitochondrial, no gene assigned.
- Citrate [cytoplasm] + Phosphoenolpyruvate [mitochondrion] ⇌ Phosphoenolpyruvate [cytoplasm] + Citrate [mitochondrion]. citrate transport, mitochondrial, no gene assigned.
- Citrate [cytoplasm] + L-Malate [mitochondrion] ⇌ L-Malate [cytoplasm] + Citrate [mitochondrion]. citrate transport, mitochondrial, no gene assigned.
- L-Malate [cytoplasm] + Phosphate [mitochondrion] ⇌ Phosphate [cytoplasm] + L-Malate [mitochondrion]. malate transport, mitochondrial, no gene assigned.
- Citrate [cytoplasm] + L-Malate [mitochondrion] ⇌ L-Malate [cytoplasm] + Citrate [mitochondrion]. citrate transport, mitochondrial, no gene assigned.
- Citrate [cytoplasm] + Isocitrate [mitochondrion] ⇌ Isocitrate [cytoplasm] + Citrate [mitochondrion]. citrate transport, mitochondrial, no gene assigned.
- CO2 [cytoplasm] ⇌ CO2 [mitochondrion]. CO2 transport (diffusion), mitochondrial, no gene assigned.
- CoA [cytoplasm] ⇌ CoA [mitochondrion]. CoA transporter (mitochondrial), no gene assigned. PMID 11158296.
- CTP [cytoplasm] + 2 H+ [cytoplasm] + CMP [mitochondrion] ⇌ CMP [cytoplasm] + CTP [mitochondrion] + 2 H+ [mitochondrion]. CTP/CMP antiport, no gene assigned. PMID 16194150.
- H+ [cytoplasm] + D-Lactate [cytoplasm] ⇌ H+ [mitochondrion] + D-Lactate [mitochondrion]. D-lactate transport, mitochondrial, no gene assigned. PMID 14871487.
- D-Lactate [cytoplasm] + Pyruvate [mitochondrion] ⇌ Pyruvate [cytoplasm] + D-Lactate [mitochondrion]. D-lactate/pyruvate antiport, mitochondrial, no gene assigned. PMID 14871487.
- H+ [cytoplasm] + Pyruvate [cytoplasm] ⇌ H+ [mitochondrion] + Pyruvate [mitochondrion]. pyruvate mitochondrial transport via proton symport, no gene assigned.
- Dihydroxyacetone phosphate [mitochondrion] ⇌ Dihydroxyacetone phosphate [cytoplasm]. dihydroxyacetone phosphate transport, mitochondrial, no gene assigned.
- 7,8-Dihydrofolate [cytoplasm] ⇌ 7,8-Dihydrofolate [mitochondrion]. dihydrofolate mitochondrial transport, no gene assigned.
- Dihydroneopterin [cytoplasm] ⇌ Dihydroneopterin [mitochondrion]. dhnpt mitochondrial transport, no gene assigned.
- Dihydropteroate [cytoplasm] ⇌ Dihydropteroate [mitochondrion]. Dihydropteroate mitochondrial transport via diffusion, no gene assigned.
- L-erythro-4-Hydroxyglutamate [cytoplasm] ⇌ L-erythro-4-Hydroxyglutamate [mitochondrion]. L-erythro-4-hydroxyglutamate mitochondrial transport via diffusion, no gene assigned.
- D-Erythrose 4-phosphate [cytoplasm] ⇌ D-Erythrose 4-phosphate [mitochondrion]. D-erythrose 4-phosphate mtiochondrial transport via diffusion, no gene assigned.
- Ethanol [cytoplasm] ⇌ Ethanol [mitochondrion]. ethanol transport to mitochondria (diffusion), no gene assigned.
- Dodecanoyl-ACP (n-C12:0ACP) [mitochondrion] ⇌ Dodecanoyl-ACP (n-C12:0ACP) [cytoplasm]. fatty-acyl-ACP mitochondrial transport, no gene assigned.
- Myristoyl-ACP (n-C14:0ACP) [mitochondrion] ⇌ Myristoyl-ACP (n-C14:0ACP) [cytoplasm]. fatty-acyl-ACP mitochondrial transport, no gene assigned.
- cis-tetradec-7-enoyl-[acyl-carrier protein] (n-C14:1) [mitochondrion] ⇌ cis-tetradec-7-enoyl-[acyl-carrier protein] (n-C14:1) [cytoplasm]. fatty-acyl-ACP mitochondrial transport, no gene assigned.
- Palmitoyl-ACP (n-C16:0ACP) [mitochondrion] ⇌ Palmitoyl-ACP (n-C16:0ACP) [cytoplasm]. fatty-acyl-ACP mitochondrial transport, no gene assigned.
- cis-hexadec-9-enoyl-[acyl-carrier protein] (n-C16:1) [mitochondrion] ⇌ cis-hexadec-9-enoyl-[acyl-carrier protein] (n-C16:1) [cytoplasm]. fatty-acyl-ACP mitochondrial transport, no gene assigned.
- Octadecanoyl-ACP (n-C18:0ACP) [mitochondrion] ⇌ Octadecanoyl-ACP (n-C18:0ACP) [cytoplasm]. fatty-acyl-ACP mitochondrial transport, no gene assigned.
- cis-octadec-11-enoyl-[acyl-carrier protein] (n-C18:1) [mitochondrion] ⇌ cis-octadec-11-enoyl-[acyl-carrier protein] (n-C18:1) [cytoplasm]. fatty-acyl-ACP mitochondrial transport, no gene assigned.
- Octadecynoyl-ACP (n-C18:2ACP) [mitochondrion] ⇌ Octadecynoyl-ACP (n-C18:2ACP) [cytoplasm]. fatty-acyl-ACP mitochondrial transport, no gene assigned.
- FAD [cytoplasm] + FMN [mitochondrion] ⇌ FMN [cytoplasm] + FAD [mitochondrion]. FAD/FMN antiport, no gene assigned.
- Formate [mitochondrion] ⇌ Formate [cytoplasm]. formate mitochondrial transport, no gene assigned.
- Farnesyl diphosphate [cytoplasm] ⇌ Farnesyl diphosphate [mitochondrion]. farnesyl diphosphate transport (mitochondrial), no gene assigned.
- Glycolaldehyde [cytoplasm] ⇌ Glycolaldehyde [mitochondrion]. glycoaldehyde mitochondrial transport, no gene assigned.
- L-Glutamate [cytoplasm] + hydroxide ion [mitochondrion] ⇌ hydroxide ion [cytoplasm] + L-Glutamate [mitochondrion]. L-glutamate transport into mitochondria via hydroxide ion antiport, no gene assigned.
- Phosphate [cytoplasm] + hydroxide ion [mitochondrion] ⇌ hydroxide ion [cytoplasm] + Phosphate [mitochondrion]. phosphate transport via hydroxide ion symport, mitochondrial, no gene assigned.
- L-Glutamate [cytoplasm] + L-Aspartate [mitochondrion] ⇌ L-Aspartate [cytoplasm] + L-Glutamate [mitochondrion]. Aspartate-glutamate transporter, no gene assigned. PMID 14622413.
- L-Aspartate [cytoplasm] + H+ [cytoplasm] ⇌ L-Aspartate [mitochondrion] + H+ [mitochondrion]. aspartate mitochondrial transport via proton symport, no gene assigned. PMID 14622413.
- L-Glutamate [cytoplasm] ⇌ L-Glutamate [mitochondrion]. Glutamate transport (uniporter), mitochondrial, no gene assigned. PMID 14622413.
- Glycerol 3-phosphate [cytoplasm] ⇌ Glycerol 3-phosphate [mitochondrion]. glycerol-3-phosphate shuttle, no gene assigned.
- Glycine [cytoplasm] + H+ [cytoplasm] ⇌ Glycine [mitochondrion] + H+ [mitochondrion]. glycine mitochondrial transport via proton symport, no gene assigned.
- Guanosine [cytoplasm] + H+ [cytoplasm] ⇌ Guanosine [mitochondrion] + H+ [mitochondrion]. guanosine mitochondrial transport via proton symport, no gene assigned.
- GTP [cytoplasm] + H+ [cytoplasm] + GDP [mitochondrion] ⇌ GDP [cytoplasm] + GTP [mitochondrion] + H+ [mitochondrion]. GTP/GDP translocase, mitochondrial (electroneutral), no gene assigned. PMID 14998997.
- Guanine [cytoplasm] ⇌ Guanine [mitochondrion]. guanine mitochondrial transport via diffusion, no gene assigned.
- H2O [cytoplasm] ⇌ H2O [mitochondrion]. H2O transport, mitochondrial, no gene assigned.
- all-trans-Hexaprenyl diphosphate [cytoplasm] ⇌ all-trans-Hexaprenyl diphosphate [mitochondrion]. all-trans-hexaprenyl diphosphate transport, mitochondrial, no gene assigned.
- H+ [mitochondrion] + L-Histidine [mitochondrion] ⇌ H+ [cytoplasm] + L-Histidine [cytoplasm]. histidine mitochondrial transport via proton symport, no gene assigned.
- Hydroxymethylglutaryl-CoA [cytoplasm] ⇌ Hydroxymethylglutaryl-CoA [mitochondrion]. Hydroxymethylglutaryl-CoA mitochondrial transport, no gene assigned.
- Isoamyl alcohol [cytoplasm] ⇌ Isoamyl alcohol [mitochondrion]. isoamyl alcohol transport (mitochondrial), no gene assigned.
- isobutyl alcohol [cytoplasm] ⇌ isobutyl alcohol [mitochondrion]. isobutyl alcohol transport (mitochondrial), no gene assigned.
- Indole-3-acetaldehyde [cytoplasm] ⇌ Indole-3-acetaldehyde [mitochondrion]. indole-3-acetaldehyde mitochondrial transport via diffusion, no gene assigned.
- L-Isoleucine [mitochondrion] ⇌ L-Isoleucine [cytoplasm]. Isoleucine transport from mitochondria to cytosol, no gene assigned.
- Indole-3-acetate [cytoplasm] ⇌ Indole-3-acetate [mitochondrion]. indole-3-acetate mitochondrial transport via diffusion, no gene assigned.
- Indole-3-ethanol [cytoplasm] ⇌ Indole-3-ethanol [mitochondrion]. Tryptophol transport (mitochondrial), no gene assigned.
- Isopentenyl diphosphate [cytoplasm] ⇌ Isopentenyl diphosphate [mitochondrion]. Isopentenyl diphosphate transport, mitochondrial, no gene assigned. PMID 11583838.
- H+ [cytoplasm] + L-Lactate [cytoplasm] ⇌ H+ [mitochondrion] + L-Lactate [mitochondrion]. L-lactate transport, mitochondrial, no gene assigned.
- H+ [cytoplasm] + L-Lysine [cytoplasm] ⇌ H+ [mitochondrion] + L-Lysine [mitochondrion]. Lysine mitochondrial transport via proton symport, no gene assigned.
- H+ [mitochondrion] + L-Methionine [mitochondrion] ⇌ H+ [cytoplasm] + L-Methionine [cytoplasm]. methionine mitochondrial transport via proton symport, no gene assigned.
- Ammonium [cytoplasm] ⇌ Ammonium [mitochondrion]. NH3 mitochondrial transport, no gene assigned.
- H+ [cytoplasm] + NMN [cytoplasm] ⇌ H+ [mitochondrion] + NMN [mitochondrion]. NMN mitochondrial transport via proton symport, no gene assigned.
- O2 [cytoplasm] ⇌ O2 [mitochondrion]. O2 transport (diffusion), no gene assigned.
- H+ [cytoplasm] + Oxaloacetate [cytoplasm] ⇌ H+ [mitochondrion] + Oxaloacetate [mitochondrion]. oxaloacetate transport, mitochondrial, no gene assigned.
- H+ [cytoplasm] + Ornithine [mitochondrion] ⇌ Ornithine [cytoplasm] + H+ [mitochondrion]. ornithine mitochondrial transport via proton antiport, no gene assigned.
- Phenylacetaldehyde [cytoplasm] ⇌ Phenylacetaldehyde [mitochondrion]. Phenylacetaldehyde transport (mitochondrial), no gene assigned.
- Pantetheine 4'-phosphate [cytoplasm] ⇌ Pantetheine 4'-phosphate [mitochondrion]. panthetheine 4'-phosphate mitochondrial transport, no gene assigned.
- (R)-Pantoate [cytoplasm] ⇌ (R)-Pantoate [mitochondrion]. pantothenate mitochondrial transport, no gene assigned.
- Adenosine 3',5'-bisphosphate [cytoplasm] ⇌ Adenosine 3',5'-bisphosphate [mitochondrion]. Adenosine 3',5'-bisphosphate mitochondrial transport, no gene assigned.
- all-trans-Pentaprenyl diphosphate [cytoplasm] ⇌ all-trans-Pentaprenyl diphosphate [mitochondrion]. all-trans-Pentaprenyl diphosphate transport, mitochondrial, no gene assigned. PMID 11583838.
- H+ [mitochondrion] + L-Phenylalanine [mitochondrion] ⇌ H+ [cytoplasm] + L-Phenylalanine [cytoplasm]. Phenylalanine mitochondrial transport via proton symport, no gene assigned.
- H+ [cytoplasm] + Phosphate [cytoplasm] ⇌ H+ [mitochondrion] + Phosphate [mitochondrion]. phosphate transporter, mitochondrial, no gene assigned.
- Protoporphyrinogen IX [cytoplasm] ⇌ Protoporphyrinogen IX [mitochondrion]. protoporphyrinogen IX mitochondrial transport, no gene assigned.
- L-Proline [cytoplasm] ⇌ L-Proline [mitochondrion]. L-proline transport, mitochondrial, no gene assigned.
- 5-Phospho-alpha-D-ribose 1-diphosphate [cytoplasm] ⇌ 5-Phospho-alpha-D-ribose 1-diphosphate [mitochondrion]. PRPP transport, mitochondrial, no gene assigned.
- Quinolinate [cytoplasm] ⇌ Quinolinate [mitochondrion]. Quinolinate mitochondrial transport, no gene assigned.
- Riboflavin [cytoplasm] ⇌ Riboflavin [mitochondrion]. Riboflavin mitochondrial transport, no gene assigned.
- H+ [cytoplasm] + L-Serine [cytoplasm] ⇌ H+ [mitochondrion] + L-Serine [mitochondrion]. serine mitochondrial transport via proton symport, no gene assigned.
- Thiamine diphosphate [cytoplasm] ⇌ Thiamine diphosphate [mitochondrion]. Thiamine diphosphate transport, mitochondria, no gene assigned. PMID 12411483.
- H+ [cytoplasm] + L-Threonine [cytoplasm] ⇌ H+ [mitochondrion] + L-Threonine [mitochondrion]. threonine mitochondrial transport via proton symport, no gene assigned.
- H+ [cytoplasm] + L-Tryptophan [cytoplasm] ⇌ H+ [mitochondrion] + L-Tryptophan [mitochondrion]. tryptophan mitochondrial transport via proton symport, no gene assigned.
- H+ [cytoplasm] + L-Tyrosine [cytoplasm] ⇌ H+ [mitochondrion] + L-Tyrosine [mitochondrion]. tyrosine mitochondrial transport via proton symport, no gene assigned.
- 2 H+ [cytoplasm] + UTP [cytoplasm] + UMP [mitochondrion] ⇌ UMP [cytoplasm] + 2 H+ [mitochondrion] + UTP [mitochondrion]. UTP/UMP antiport, no gene assigned. PMID 16194150.
- H+ [cytoplasm] + L-Valine [cytoplasm] ⇌ H+ [mitochondrion] + L-Valine [mitochondrion]. Valine mitochondrial transport via proton symport, no gene assigned.
- ADP [cytoplasm] + H+ [cytoplasm] + ATP [mitochondrion] ⇌ ATP [cytoplasm] + ADP [mitochondrion] + H+ [mitochondrion]. ADP/ATP transporter, mitochondrial, no gene assigned.
- ADP [cytoplasm] + H+ [cytoplasm] + ATP [mitochondrion] ⇌ ATP [cytoplasm] + ADP [mitochondrion] + H+ [mitochondrion]. ADP/ATP transporter, mitochondrial, no gene assigned.
- 2-Oxoadipate [mitochondrion] ⇌ 2-Oxoadipate [cytoplasm]. 2-oxoadipate transport out of mitochondria via diffusion, no gene assigned.
- 2-Oxoadipate [cytoplasm] + 2-Oxoglutarate [mitochondrion] ⇌ 2-Oxoglutarate [cytoplasm] + 2-Oxoadipate [mitochondrion]. 2-oxoadipate and 2-oxoglutarate transport, no gene assigned.
- 2-Oxoadipate [cytoplasm] + 2-Oxoglutarate [mitochondrion] ⇌ 2-Oxoglutarate [cytoplasm] + 2-Oxoadipate [mitochondrion]. 2-oxoadipate and 2-oxoglutarate transport, no gene assigned.
- Fe2+ [cytoplasm] ⇌ Fe2+ [mitochondrion]. iron (II) uptake (mitochondrial), no gene assigned. PMID 9660806.
- Fe2+ [mitochondrion] ⇌ Fe2+ [cytoplasm]. iron (II) transport, no gene assigned. PMID 9660806.
- Fumarate + FADH2 ⇌ FAD + Succinate in the cytoplasm. Soluble fumarate reductase (EC 1.3.1.6), no gene assigned.
- Succinate [cytoplasm] + Phosphate [mitochondrion] ⇌ Phosphate [cytoplasm] + Succinate [mitochondrion]. succinate transport, mitochondrial, no gene assigned.
- Succinate [cytoplasm] + Fumarate [mitochondrion] ⇌ Fumarate [cytoplasm] + Succinate [mitochondrion]. succinate-fumarate transport, mitochondrial, no gene assigned. PMID 9395087.

Subsystem: Transport, Mitochondrial